SPT3 regulon
Saccharomyces cerevisiae S288c, YEASTRACT+

Systematic name: YDR392W
Product: transcriptional regulator SPT3
Targets: 1238 genes: 0 with DNA binding evidence, 1238 with expression evidence, 0 with both
Sign: positive means that the factor raises the gene's expression

Northern blot - wt vs TF mutant (indirect evidence; Martens 2005, PMID 16291644). Strain S288C. Condition: YPD. Genes negatively regulated (1):
SER3

Northern blot - wt vs TF mutant (indirect evidence; Martens 2005, PMID 16291644). Strain S288C. Condition: Minimal media (0.145% yeast nitrogen base, 0.5% ammonium sulfate, 2% glucose, and supplemented with required amino acids) supplemented with 1 mM serine. Genes positively regulated (1):
SRG1

Microarray analysis - wt vs TF mutant (indirect evidence; Reimand 2010, PMID 20385592). Strain S288c. Condition: YPD medium; mid-log phase. Genes positively regulated (5):
TVS1, BBC1, YDR034C-D, YGR161C-D, YDR210C-D

Microarray analysis - wt vs TF mutant (indirect evidence; Reimand 2010, PMID 20385592). Strain S288c. Condition: YPD medium; mid-log phase. Genes negatively regulated (3):
YML094C-A, YML034C-A, ABP140

Microarray analysis - WT vs TF Deletion (indirect evidence; Reimand 2010, PMID 20385592). Strain BY4741; S288C; R1158. Condition: Standard YPD conditions Dataset ewxtracted from The Longhorn Array Database (LAD). Transcription factor gene deletion. Genes positively regulated (795):
PAU8, TDA8, PHO3, PHO5, VID24, ADH5, AMN1, YBR174C, SWD3, EHT1, YPC1, GDT1, YBR220C, PDB1, YBR242W, ALG7, GPX2, RRT2, TSC10, CHK1, SSH1, APE3, YBR287W, CTP1, PHO89,
HMLALPHA1, YCL065W, CHA1, EMC1, MGR1, PDI1, GLK1, RNQ1, LEU2, NFS1, ILV6, STP22, PGK1, YCR013C, PMP1, ELO2, MATALPHA1, RRT12, ARE1, YIH1, CPR4, SOL2, TUP1, PAU3, RDS1,
BRE4, TIM22, TRM8, VMA1, SRF1, VCX1, KIN28, NSE4, RAM1, BDF2, YDL041W, YDL038C, ARP2, YDL023C, TSC13, YDL012C, PTC1, RPL4B, KCS1, GCV1, HEM13, PST1, IPT1, SNF11, ILT1,
TMS1, TMN2, VBA4, INO2, CCW22, CTH1, SAC3, CDC1, CCT6, HST4, NUP42, UPC2, HEM1, RTN1, LYS4, AMD2, CCC2, DON1, YDR274C, PHM6, SUR2, ASP1, GPI8, HXT3, ESC2,
SEM1, MOR1, ARH1, ARO10, ATO3, ADE8, YDR433W, PHO8, VPS60, IZH1, HLR1, CAB1, YDR541C, PAU10, PRB1, PCM1, HAT2, GLY1, YEL045C, UTR2, UTR4, HYP2, VMA3, URA3, MNN1,
PMI40, YND1, PAC2, TIR1, SPC25, ISC1, PRO3, GCD11, CHO1, EDC2, SAH1, TPA1, FCY2, FCY21, GPP2, VHR2, RNR1, YER076C, GET2, RAD51, RPS8B, KAP123, SCS2, COM2, GDI1,
YER138W-A, FTR1, YER152C, OXA1, MYG1, PAB1, BRR2, YER186C, YFL068W, YFL067W, YFL066C, COS4, DDI3, YFL040W, TUB2, FRS2, GAT1, PAU5, AUA1, VTC2, SAD1, YFR006W, DCV1, IGD1, YFR018C,
CSS2, HIS2, CDC14, RPL2A, PHO4, DUG1, RMD8, RET2, YFR056C, IRC7, COS12, MNT2, ADH4, ZRT1, FZF1, ADE57, VRG4, SDT1, SPT16, YGL204C, YGL199C, YIP4, YGL193C, IME4, SUA5,
SUT1, AIM14, ARI1, CEG1, ARC1, LSG1, USE1, MF(ALPHA)2, HNM1, RPL7A, PUS2, OLE1, VIR1, SCW11, PMA1, PEX31, SEC9, MTL1, YGR026W, IMO32, BUD9, RME1, SCM4, YGR054W, RSC1,
ART5, YGR079W, PIL1, PDC6, TPC1, CLB1, CLB6, SHY1, PPT1, LSB1, YGR137W, SKN1, ECL1, GPC1, CCM1, CYS4, RTS3, YIP1, ERG1, YGR176W, ATF2, PBP1, RNR4, TYS1, TDH3,
ADE3, RPS0A, YHB1, MIC26, KEL2, ENO1, MTM1, YGR259C, TNA1, HUA1, SCW4, PAU12, YHL050C, COS8, DFP4, EFM1, RPL8A, GUT1, WSC4, YHL005C, MRP4, LAG1, TCD1, SPO13, DED81,
THR1, VMA16, ERC1, YHR033W, NCP1, FSH1, COX6, TRM5, YHR078W, SAM35, GAR1, HXT1, HXT5, TRR2, GGA2, DMA1, TOM71, EPT1, YHR131C, NSG1, SPL2, ARO9, YHR140W, DSE2, YHR145C,
KEL1, MPC2, DBP8, ENO2, ROF1, STB5, OYE2, RGD3, GPI16, AIM18, RPS4B, MNL1, FLO5, PHO12, IMD2, YHR219W, YIL177C, PAU14, CSS1, SUC2, ATG32, PAN6, TMA108, FLX1, SIM1,
QDR2, QDR1, RPI1, POR2, SDP1, MOB1, SLM1, ICE2, AVT7, YIL086C, YIL060W, YIL059C, RGI2, AGE2, CBR1, PKP1, GVP36, TED1, YKE4, RPL2B, TIR3, DOT5, FAA3, YIR016W, DAL2,
DAL7, LYS1, IRC24, YIR043C, YIR044C, ACO2, YJL193W, ATG36, SET2, HSP150, CIS3, YAK1, TIF2, YJL119C, YJL118W, GZF3, GSH1, PHS1, VTC4, SAG1, TDH2, YJR015W, ILV3, RBH2, CYC1,
CBF1, TOR1, YJR071W, CDC11, MIR1, AIM25, YJR115W, TDA4, YJR124C, MNS1, TTI2, PMT4, RPS4A, YJR146W, HMS2, BAT2, YJR149W, DAN4, PGU1, HXT16, YKL223W, PTK1, PEX1, DPH2, FAS1,
STE3, YKL177W, PIR1, PIR3, YKL162C-A, AVT3, APL2, RMA1, YKL131W, PMU1, PGM1, PRR1, CWP2, MBR1, BUD2, VMA5, OSI1, MSN4, FBA1, PHD1, IXR1, SWD2, LAC1, AUR1, MRPL13,
YKR012C, PRY2, BCH2, UTH1, UIP5, YKR045C, YSR3, TIF1, LAS1, PAM17, MTD1, TVP38, PTR2, FLO10, GEX2, YLL053C, TPO1, POM33, COX19, PSR1, POM34, YLR031W, PAU23, AFB1, YLR041W,
PDC1, RPS0B, SHM2, RFU1, ALT1, CCW12, YLR112W, YLR126C, PDC5, SLS1, RRN5, ACF2, SPE4, STM1, DPH5, IDP2, CBF5, YLR177W, YLR179C, SAM1, ENT2, SEC13, TUB4, BNA5, YLR232W,
THI7, MAP1, YLR278C, CTS1, EXG1, YLR302C, MET17, ACO1, NMA1, YLR334C, VRP1, YLR338W, YLR339C, RPP0, ADE13, DCR2, YLR366W, ELO3, YLR374C, STP3, SEC61, CSR1, CCW14, INA1, PUN1,
CAR2, YLR444C, VMA6, SST2, GAB1, YRF1-4, COS3, PGA3, PHO84, VAN1, DAT1, URA5, ALO1, SUR7, GAL80, GSF2, PRP39, CAT2, YOX1, UNG1, OST6, YML018C, PLB2, SEC59, ERG5,
CCS1, YMR046W-A, MOT3, SEC14, ISF1, ADH3, AIP1, UTP15, YMR099C, SRT1, ASC1, ADE17, YMR122C, DLT1, TIF34, YIM2, YMR155W, YMR158C-A, EAR1, YMR181C, YMR196W, GAS3, FMP42, ZRC1, HOR7,
SCS7, DSK2, ADH2, YMR304C-A, SCW10, GAS1, PSE1, NIP1, UPA2, YMR316C-B, ERR3, COS1, AAD14, EGT2, PFA3, KRE1, VNX1, ABH1, YNL319W, MCK1, TOS6, PCL1, PRM1, LYP1, YIF1,
YTP1, ALG9, PPN2, SPS18, TDA7, FMP41, AAH1, ESBP6, DMA2, SUN4, PBI2, SPO1, ASI3, NRM1, PHO91, SMM1, RCF2, ARE2, YNR021W, COQ2, YNR042W, AGA1, LYS9, HOL1, YNR061C,
DSE4, YNR071C, HXT17, PAU6, AAD15, PAU20, ENB1, FRE7, PFK27, YOL134C, ALR1, YGK3, YOL106W, WSC3, ITR2, IZH4, WRS1, YPQ1, ADH1, SPE2, LAG2, CSI2, PFA4, IZH2, TIR4,
TIR2, HST3, RPL3, MSA1, ALG8, NRT1, TGL5, LPX1, RKI1, YOR097C, THI72, DSC3, WTM1, HES1, CLP1, PAC1, MCH5, PMT3, MRS2, PYK2, MEK1, NDD1, FEX1, ERR1, ERR2,
FEX2, CLN2, YAH1, YPL251W, YPL247C, RBD2, YPL245W, USV1, YPL229W, TPK2, RPL7B, YPL197C, MF(ALPHA)1, COX10, MEX67, YPL162C, UME1, RPL5, TBF1, ELP4, SSU1, GPI2, HTC1, RGL1, DIG1,
CAM1, MRX11, PMA2, VTC3, IRC15, PDH1, YPR002C-A, HAL1, CMR3, YPR015C, YPR027C, TIF5, SMK1, SPE3, YPR071W, BDH1, OAF1, PTA1, CDC19, GIP4, PMT2, FUN26, ERP2, ADE1, KTD1,
PRM9, PHO11, YBL113C, YBL107W-A, SFT2, BNA4, ALG3, YBL081W, PET112, KIP1, HEK2, FUS3, MNN2, KAP104, RPL4A, RPS11B, YRO2, TAT1, TEC1, AAC3, IST2, GWT1, PRY1, PRY3, PSF2,
UTP18, TDH1, GYP6, MHP1, NSP1, YAR009C, YBR219C, YDR034C-C, YDR098C-A, YDR170W-A, YDR210C-C, YDR210W-A, YDR316W-A, YDR365W-B, YDR365W-A, LYS20, YER138C, YER137C-A, YER159C-A, YGR038C-A, YGR038C-B, YAR010C, YGR027W-A, YGR109W-B, YGR109W-A,
YGR161C-C, YIL082W-A, YJR027W, YJR028W, YJR026W, LYS21, YLR035C-A, YLR157C-A, YLR227W-A, YLR256W-A, YLR410W-A, YML040W, YMR045C, GIP2, YNL284C-A, YNL054W-A, YOL103W-B, YOL103W-A, HXT12, YOR142W-B, YOR192C-A, YOR343W-B, YOR343W-A, YPL257W-A, YPL257W-B,
YBL005W-A, YBR012W-A, YBL101W-A, YBR012W-B, YCL020W, YDR261W-A, YFL002W-B, YGR161W-A, YGR161W-B, YHR214C-B, YHR214C-C, YJR029W, YLR410W-B, YML045W-A, YMR046C, YMR050C, YMR051C, YOR192C-B, YPR158W-B, YIL082W

Microarray analysis - WT vs TF Deletion (indirect evidence; Reimand 2010, PMID 20385592). Strain BY4741; S288C; R1158. Condition: Standard YPD conditions Dataset ewxtracted from The Longhorn Array Database (LAD). Transcription factor gene deletion. Genes negatively regulated (434):
MMS4, SIF2, CNS1, YSY6, ARL1, SSE2, YBR190W, AIM4, KTR4, MCX1, SWC5, RIB5, MIC12, FYV5, PEX34, SPB1, PBN1, GID7, GRX1, BUD3, MRPL32, CIT2, POL4, PHO87, AHC2,
HMRA1, YCR097W-A, MPH2, GDH2, RPL35A, RPL41A, PCL9, ENT1, SAS10, YDL152W, NOP14, RPL35B, RDI1, RPL41B, BRE1, USO1, YDL057W, PSA1, PBP4, MRP10, YDL011C, VMS1, PAA1, SSS1, SPO71,
CSN9, PLP1, HTB1, RTT103, YDR290W, HDA2, TIM11, FRQ1, LSM6, YDR413C, PPN1, TFB3, MFA1, RPL37B, SMT3, GRX2, YDR521W, YDR526C, QCR7, NOP16, MXR1, SPO73, CAJ1, SER3, UTP7,
MET6, LSM4, DDI1, LSM5, SPT15, CHD1, GYP8, STE2, BUD27, MET10, RPL29, KGD4, STR3, YGL152C, INO80, RPB9, AGA2, LEU1, TFG2, ACB1, UPF3, YGR115C, PHB1, TFG1, RSM27,
YGR273C, PXR1, TIM10, ARG4, MYO1, YHR049C-A, CUP1-1, CUP1-2, NOP10, LRP1, KSP1, RPC10, LIN1, BAT1, VTH1, TPM2, NUP159, YIL100W, PCL7, EMC5, SNL1, BAR1, MPH1, DJP1, BUD19,
YJL175W, ROQ1, CAL4, TMA22, BNA1, YJR084W, TMH11, RPL43B, SGM1, MET5, MGM101, URA1, MIA40, EBP2, LTV1, MRPL31, OAC1, SBA1, MIF2, CSE4, MET14, DID2, MLP1, CMS1, UBR2,
SNF7, RSC58, COX12, RIC1, NFG1, TRX1, STU2, FCF2, MNL2, SPC3, FYV7, RGR1, SMC4, SUL2, CDC45, SLX4, PEP3, SEC10, UPS2, APS1, VTA1, RPL37A, YKE2, CPR6, RSA3,
IFH1, YLR225C, ERF2, IRC20, SSP120, NDL1, LCB5, VPS63, YPT6, PIG1, SMD2, DBP9, YLR287C, RPS30A, MEC3, GUF1, COQ11, SEC72, IMH1, RPL38, CHS5, SGD1, GAS2, STE11, SSQ1,
NAM2, SMC6, RPS29A, VIP1, VPS36, URA4, ATG23, TSR2, SEC39, FMP27, SEC65, UTP14, COG8, POB3, ORC1, MFT1, PIF1, HUG1, SPC2, RCF1, SPT5, MRPL39, GLO1, YPT7, MVP1,
BUD22, TAP42, FAR8, SUB1, IOC4, CSM3, SAM37, ARG7, SDD2, MTG1, ECM5, FPY1, MRPS17, MRPL24, RPL36A, YMR194C-A, VTI1, ROT1, RAD14, MRPL44, RPS10B, PEP5, YMR245W, GFD1, TIF11,
TMA23, YKU70, JNM1, UBP15, GLC8, KRI1, MRPS18, HCH1, YNL276C, YNL266W, LTO1, RAD50, SUI1, YNL228W, JJJ1, SQS1, IES2, VID27, RPL42A, CUZ1, YNL150W, PGA2, LSM7, YNL146W, SRV2,
DCP2, NOP15, NST1, PMS1, TPM1, TOM7, YDJ1, NOP2, ARP5, OCA2, SNI445, BDP1, HHF2, HRB1, ATG3, PRP2, YNR025C, ZNG1, RSM19, DCP1, NOP8, RIB4, RRI2, SKM1, MSB4,
INO4, TRM10, HAL9, SDH5, NBA1, NUF2, ARG1, NTG2, OPI10, MIM1, TLG2, ESC8, TOP1, DNL4, TSR3, SGT2, HSP10, EXO1, PEP12, YOR041C, TOM6, ETT1, SGT1, LPL1, VAM10,
BUD21, DIA2, TCB1, VPS21, RPS30B, YOR186W, ULS1, PEX27, TOA1, SLK19, LIP5, HIS3, RPB10, AIM41, RUD3, ODC2, ISU2, IRC13, TMA16, CDC31, HNT3, RPN8, GPN2, RBL2, MOD5,
PLP2, RDL1, RRP36, RRS1, ISW2, SNU66, YOR345C, SOG2, SNX3, GDH1, FIT3, ATP15, CUB1, BBP1, GYP5, SRP68, IQG1, HSP82, YAR1, CHP1, LEA1, SRP72, TYW1, YPL205C, DDC1,
POS5, YPL182C, CTI6, CBC2, NIP100, SET6, YPL150W, NOP53, POC4, VPS30, YPL108W, PNG1, GLR1, ATP4, YTA6, YPL071C, CWC27, KTR6, OAZ1, VPS16, YPL044C, NOP4, YFS1, ULP1, MRPS16,
RQC2, RLF2, CCL1, HTS1, MSF1, SEC8, BRR1, FCY1, MED1, NOT5, SNT309, SPN1, YPR136C, BET2, DPM1, GDH3, SPC72, DEP1, RFA1, SCS22, MRP21, YBL044W, LSM2, MCM2, HTB2,
NTH2, HHF1, IPP1, OLA1, PDX3, FIG1, UBC4, LOG1, YLR434C
